Organism: Homo sapiens

Regulation collected from pathway and interaction resources:
1. E2F4 (Transcription factor E2F4) regulates transcription of [this gene product] [HTRIdb; PMID 17531812]
2. TRIM28 (Transcription intermediary factor 1-beta) regulates transcription of [this gene product] [PAZAR; PMID 17542650]
3. hsa-miR-23a-3p targets the mRNA of [this gene product] [miRTarBase; PMID 37372085]
4. hsa-miR-23b-3p targets the mRNA of [this gene product] [miRTarBase; PMID 37372085]

Intercellular roles and location: intracellular

Target: ZNF695
Identifier: Q8IW36
Protein name: Zinc finger protein 695